Organism: Homo sapiens
Category: Drug Action

Steps:
1. Transport: Gemcitabine [Extracellular Space] => Gemcitabine [Cytoplasm]; transporter: Solute carrier family 28 member 3 (SLC28A3), Sodium/nucleoside cotransporter 1 (SLC28A1), Equilibrative nucleoside transporter 1 (SLC29A1)
2. Gemcitabine + Adenosine triphosphate => Adenosine diphosphate + Gemcitabine Monophosphate; catalyst: Deoxycytidine kinase (DCK); EC 2.7.1.74; in Nucleus
3. Water + Gemcitabine Monophosphate => Ammonia + Difluorodeoxyuridine monophosphate; catalyst: Deoxycytidylate deaminase (DCTD); EC 3.5.4.12; in Cytoplasm
4. Gemcitabine Monophosphate + Adenosine triphosphate => Gemcitabine diphosphate + Adenosine diphosphate; catalyst: UMP-CMP kinase (CMPK1); in Nucleus
5. Adenosine triphosphate + Gemcitabine diphosphate => Gemcitabine triphosphate + Adenosine diphosphate; catalyst: Nucleoside diphosphate kinase A (NME1); EC 2.7.4.6; in Cytoplasm
6. Adenosine diphosphate + Gemcitabine Monophosphate => Gemcitabine + Adenosine triphosphate; catalyst: 5'(3')-deoxyribonucleotidase, cytosolic type (NT5C); EC 3.1.3.-; in Cytoplasm

Regulation:
Inhibition (-): Thymidylate synthase (TYMS) [Cytoplasm]; Difluorodeoxyuridine monophosphate inhibition of; Difluorodeoxyuridine monophosphate [Cytoplasm]
Inhibition (-): Ribonucleoside-diphosphate reductase 2 (RRM1, RRM2B) [Cytoplasm]; Ribonucleoside-diphosphate reductase 1 (RRM2, RRM1) [Cytoplasm]; Gemcitabine triphosphate [Cytoplasm]; Gemcitabine Di- and Triphosphate inhibit Ribonucleoside-diphosphate reductase; Gemcitabine diphosphate [Cytoplasm]
Inhibition (-): Gemcitabine triphosphate [Cytoplasm]; Gemcitabine Triphosphate inhibits CTP synthase 1; CTP synthase 1 (CTPS1) [Cytoplasm]

Linked pathways:
Difluorodeoxyuridine monophosphate inhibition of; Gemcitabine Di- and Triphosphate inhibit Ribonucleoside-diphosphate reductase; Gemcitabine Triphosphate inhibits CTP synthase 1; Incorporation into DNA and RNA via Gemcitabine triphosphate

Proteins:
Thymidylate synthase (TYMS, P04818); Solute carrier family 28 member 3 (SLC28A3, Q9HAS3); Deoxycytidylate deaminase (DCTD, P32321); UMP-CMP kinase (CMPK1, P30085); 5'(3')-deoxyribonucleotidase, cytosolic type (NT5C, Q8TCD5); Deoxycytidine kinase (DCK, P27707); Equilibrative nucleoside transporter 1 (SLC29A1, Q99808); Nucleoside diphosphate kinase A (NME1, P15531); Ribonucleoside-diphosphate reductase large subunit (RRM1, P23921); Ribonucleoside-diphosphate reductase subunit M2 (RRM2, P31350); Sodium/nucleoside cotransporter 1 (SLC28A1, O00337); CTP synthase 1 (CTPS1, P17812); Ribonucleoside-diphosphate reductase subunit M2 B (RRM2B, Q7LG56)

Metabolites:
Adenosine diphosphate; Adenosine triphosphate; Ammonia; Difluorodeoxyuridine monophosphate; Gemcitabine; Gemcitabine Monophosphate; Gemcitabine diphosphate; Gemcitabine triphosphate; Water

Summary:
Gemcitabine is a cytidine analogue used in the treatment of certain cancers. Gemcitabine enters the cell via sodium nucleoside co-transporters (SLC29A1, SLC28A1, and SLC28A3), where it acts through multiple mechanisms to produce a cytotoxic effect. Gemcitabine is phosphorylated into gemcitabine monophosphate by deoxycytidine kinase, which is then subsequently phosphorylated into the diphosphate and triphosphate nucleotides by UMP-CMP kinase and nucleoside diphosphate kinase respectively. Gemcitabine diphosphate inhibits ribonucleoside-diphosphate reductase, a crucial enzyme in the conversion of ribonucleotides into deoxyribonucleotides for DNA synthesis. Gemcitabine triphosphate on the other hand can be incorporated into DNA, causing chain termination. Furthermore, gemcitabine monophosphate can be deaminated into difluoro-deoxyuridine monophosphate, which inhibits thymidylate synthase, an enzyme involved in the production of dTTP for DNA synthesis.

References:
PMID 8893876, PMID 19514966, PMID 8986748, PMID 10755314, PMID 12384580, PMID 9124315, PMID 14702039, PMID 16572171, PMID 18827020, PMID 15738947, PMID 11032837, PMID 2987839, PMID 2243092

Pathway: Gemcitabine Action Pathway (old) (SMP0000446, PW000247)